PhosphatidylglycerolHpspecific (cpd16084) in ModelSEED biochemistry

Synonyms: Phosphatidylglycerol Hp specific

BiGG pg_HP

Formed in:
- H2O + PhosphatidylglycerolphosphateHpspecific <=> Phosphate + PhosphatidylglycerolHpspecific (rxn10989, EC 3.1.3.27)
Consumed in:
- 2 PhosphatidylglycerolHpspecific <=> Glycerol + Cardiolipin-Hpylori (rxn11015)